One subsystem of iAPECO1_1312, a genome-scale metabolic model of Escherichia coli APEC O1: 3 reactions and 5 genes.

- D Galactosamine [periplasm] + Phosphoenolpyruvate [cytosol] => D Galactosamine 6 phosphate [cytosol] + Pyruvate [cytosol]. D Galactosamine transport via PEPPyr  periplasm, encoded by APECO1_RS18135 and APECO1_RS18155 and APECO1_RS18160 and APECO1_RS18165. MetaNetX MNXR99932.
- D Galactosamine 6 phosphate + H2O => Ammonium + D-Tagatose 6-phosphate in the cytosol. N Acetyl D Galactosamine 6 phosphate isomerase (EC 5.3.1.-), encoded by APECO1_RS18170. Rhea 47683, 47681; KEGG R08365; MetaNetX MNXR99931.
- N Acetyl D galactosamine 6 phosphate + H2O => D Galactosamine 6 phosphate + Ammonium in the cytosol. D Galactosamine 6 phosphate isomerase, encoded by APECO1_RS18170. MetaNetX MNXR95236.

Subsystem: Alternate Carbon source